# malrd1, MAM and LDL receptor class A domain containing 1 (Danio rerio)

Lipid-related gene in the LIPID MAPS Proteome Database (LMP012329). Gene ID 100148465. UniProt R9W613.

Synonyms: Diet1; zmp:0000001297